Dietary supplementation of salidroside alleviates liver lipid metabolism disorder and inflammatory response to promote hepatocyte regeneration via PI3K/AKT/Gsk3B pathway
Dietary supplementation of salidroside alleviates liver lipid metabolism disorder and inflammatory response to promote hepatocyte regeneration via PI3K/AKT/Gsk3-β pathway. Zhifu Cui, et al. Poult Sci. 2022 Sep;101(9):102034. PMC9356167, F6

A summary of the regulatory mechanisms of SDS in an oleic acid (OA)-induced fatty liver model and a high-fat diet-induced FLHS of laying hens in vitro and in vivo.

Text mining of the figure suggests these Homo sapiens genes: GSK3B, TG, IL1B
